Regulator: SPTB
Type: protein family
Organism: Homo sapiens
Identifier: SIGNOR-PF73
Members: SPTBN2, SPTBN1, SPTBN4, SPTBN5

Targets:
SPTB (protein family) is a component of Non-erythrocytic spectrin (complex). PMID 24302288